Pathway figure: Pathways for the TAML/H2O2 Desaturase Activity Following Rate-Limiting sp3 C–H Abstraction by the Activated Species: (A) Rebound-Elimination, (B) 2nd Radical Abstraction and, (C) Oxidation/Deprotonation
Paper: Beyond
Mimicking Enzymes: NewTAML/Peroxide Abstracts
sp3 C–H Bonds to Initiate Biotranscendent Water-Purifying
Mineralization of Fluoroquinolone Antibiotics. Xiaowei Ma, et al. J Am Chem Soc. 2025 Dec 23;148(1). PMC12814164, F4

Caption: Potential Pathways for the TAML/H2O2 Desaturase Activity Following Rate-Limiting sp3 C–H Abstraction by the Activated Species: (A) Rebound-Elimination, (B) 2nd Radical Abstraction and, (C) Oxidation/Deprotonation
